Gene list: KEGG_VALINE_LEUCINE_AND_ISOLEUCINE_BIOSYNTHESIS
Species: Arabidopsis thaliana
Database: PlantGSEA
Description: Valine, leucine and isoleucine biosynthesis
Collection: other

Genes (31):
- OMR1 (L-O-methylthreonine resistant 1)
- BCAT7 (D-aminoacid aminotransferase-like PLP-dependent enzymes superfamily protein)
- BCAT-2 (branched-chain amino acid transaminase 2)
- MAM1 (methylthioalkylmalate synthase 1)
- AT1G09620 (ATP binding/leucine-tRNA ligases/aminoacyl-tRNA ligase)
- BCAT3 (branched-chain aminotransferase 3)
- E1 ALPHA (pyruvate dehydrogenase complex E1 alpha subunit)
- PDH-E1 ALPHA (pyruvate dehydrogenase E1 alpha)
- IMD3 (isopropylmalate dehydrogenase 3)
- IAR4 (thiamine diphosphate-binding fold (THDP-binding) superfamily protein)
- IMS1 (2-isopropylmalate synthase 1)
- TWN2 (valyl-tRNA synthetase / valine-tRNA ligase (VALRS))
- CSR1 (chlorsulfuron/imidazolinone resistant 1)
- MAB1 (Transketolase family protein)
- AT2G43090 (Aconitase/3-isopropylmalate dehydratase protein)
- IMD2 (isopropylmalate dehydrogenase 2)
- AT1G50110 (D-aminoacid aminotransferase-like PLP-dependent enzymes superfamily protein)
- EMB2247 (protein EMBRYO DEFECTIVE 2247)
- PDH-E1 BETA (pyruvate dehydrogenase E1 beta)
- AT4G10320 (tRNA synthetase class I (I, L, M and V) family protein)
- BCAT4 (branched-chain aminotransferase4)
- MAML-4 (methylthioalkylmalate synthase-like 4)
- OVA2 (tRNA synthetase class I (I, L, M and V) family protein)
- ADCL (D-aminoacid aminotransferase-like PLP-dependent enzymes superfamily protein)
- EMB2369 (tRNA synthetase class I (I, L, M and V) family protein)
- IIL1 (isopropyl malate isomerase large subunit 1)
- ATBCAT-5 (branched-chain amino acid aminotransferase 5 / branched-chain amino acid transaminase 5 (BCAT5))
- IMS2 (2-isopropylmalate synthase 2)
- AT3G58610 (ketol-acid reductoisomerase)
- AT3G23940 (dehydratase family)
- AT2G34590 (Transketolase family protein)
